ZDB-PUB-190711-9 met Drer
Organism: Danio rerio
Type: Gene Ontology causal activity model

Activities:
1. activity of met [mutant phenotype: PMID 31287821]
   is causally upstream of or within muscle cell migration [mutant phenotype: PMID 31287821]

Gene products: met